Organism: Homo sapiens

Components:
1. SYNCRIP (Heterogeneous nuclear ribonucleoprotein Q, UniProt O60506)
2. GAPDH (Glyceraldehyde-3-phosphate dehydrogenase, UniProt P04406)
3. EPRS1 (Bifunctional glutamate/proline--tRNA ligase, UniProt P07814)
4. RPL13A (Large ribosomal subunit protein uL13, UniProt P40429)

Evidence: biological system reconstruction evidence based on inference from background scientific knowledge used in manual assertion (ECO:0005547)
References: PMID 29152905, PMID 15479637, PMID 22386318

Complex: GAIT complex
Complex Portal accession: CPX-2476
Also called: Gamma-Interferon Activated Inhibitor of Translation complex

Inhibits translation of mRNAs encoding inflammatory proteins, in particular chemokine and chemokine receptors, in myeloid cells in response to Interferon gamma. Binds to the GAIT element present in the 3' untranslated region of its target mRNAs, and inhibits translation at least in part by repressing the translation initiation factor eIF4G (Q04637/P78344/O43432}. An interaction between eIF4G and RPL13A blocks the 43S preinitiation complex and prevents translation initiation.

Properties: Ser-886 phosphorylated EPRS1 binds SYNCRIP/NSAP1 to form the nonfunctional pre-GAIT complex that does not bind GAIT element RNA. .Ribosomal protein RPL13A is phosphorylated at Ser-77 which indiuces its translocation from the 60S ribosomal subunit to join GAPDH and then the pre-GAIT complex to form the heterotetrameric GAIT complex that binds GAIT element RNA. Phosphorylation of EPRS at Ser-999 is critical for translational repression activity, as it facilitates the interaction of RPL13A with eIF4G.

Gene Ontology: GAIT complex (GO:0097452); negative regulation of formation of translation preinitiation complex (GO:1901194); mRNA 3'-UTR binding (GO:0003730)